fucosterol-epoxide lyase
EC 4.1.2.33
Class: Lyases > Carbon-carbon lyases > Aldehyde-lyases
Systematic name: (24R,241R)-fucosterol-epoxide acetaldehyde-lyase (desmosterol-forming)
Also called: (24R,24'R)-fucosterol-epoxide acetaldehyde-lyase; (24R,24'R)-fucosterol-epoxide acetaldehyde-lyase (desmosterol-forming)

Reaction
* (24R,241R)-fucosterol epoxide = desmosterol + acetaldehyde

Reactions in KEGG
* (24R,24(1)R)-Fucosterol epoxide <=> Desmosterol + Acetaldehyde (R03723)

Substrates
* (24R,241R)-fucosterol epoxide

Products
* desmosterol; acetaldehyde

Comment
* The insect enzyme is involved in the conversion of sitosterol into cholesterol.

History
* EC 4.1.2.33 created 1989, modified 2013

References
* Prestwich GD et al. Fucosterol epoxide lyase of insects: synthesis of labeled substrates and development of a partition assay. Anal Biochem 151:315-26 (1985) PMID:3913328
